OLIG3: innate immunity interactions
Curated in InnateDB. Organism: Homo sapiens.

- AES interacts with OLIG3 (physical association). two hybrid, PMID 25416956
- BYSL interacts with OLIG3 (physical association). two hybrid, PMID 25416956